UNKL: pathway-derived functional interactions
Reactome functional interaction network. Organism: Homo sapiens.

UNKL acts on [catalysis, same complex, shared input] UBE2A.
UNKL acts on and is acted on by [catalysis, same complex, shared input] RPS27A, UBA52, UBB, UBC.
UNKL acts on and is acted on by [catalysis, shared input] BTRC, CCNF, CUL1, DTX3L, FBXL12, FBXL13, FBXL14, FBXL15, FBXL16, FBXL18, FBXL19, FBXL20, FBXL21P, FBXL22, FBXL3, FBXL4, FBXL5, FBXL7, FBXL8, FBXO10, FBXO11, FBXO15, FBXO17, FBXO2, FBXO21, FBXO22, FBXO27, FBXO30, FBXO31, FBXO32, FBXO4, FBXO40, FBXO41, FBXO44, FBXO6, FBXO7, FBXO9, FBXW10, FBXW11, FBXW12, FBXW2, FBXW4, FBXW5, FBXW7, FBXW8, FBXW9, HECTD2, HERC5, HERC6, HUWE1, LMO7, LONRF1, MIB2, MYLIP, NEDD4L, RBBP6, RBCK1, RBX1, RLIM, RNF114, RNF115, RNF144B, RNF19A, RNF19B, RNF213, RNF217, SIAH1, SIAH2, SKP1, SKP2, SMURF2, SPSB1, TRIM21, TRIM36, TRIM69, TRIP12, UBR2, WSB1, ZNRF1, ZNRF2.